POLR1C (Homo sapiens): relations recorded in Comparative Toxicogenomics Database
This database curates links between chemicals and genes. Its gene-to-gene pairs are inferred by rule, often only because both genes are linked to the same chemical, so the cited papers may not show a direct effect.

POLR1C has its expression controlled by FGF2 [PMID 37664457].
POLR1C is affected by 17beta-estradiol [PMID 31614463]; 2,2',4,4'-Tetrabromodiphenyl ether [PMID 31675489]; 2,4,6-tribromophenol [PMID 31675489]; 2,4-dibromophenyl 2,4,6-tribromophenyl ether [PMID 31675489]; 3,3',5,5'-tetrabromobisphenol A [PMID 31675489]; 4,4'-sulfonyldiphenol [PMID 31945527]; Delta(9)-tetrahydrocannabinol [PMID 29691375]; Resveratrol [PMID 23557933]; Silver [PMID 26014281]; aflatoxin B1 [PMID 27153756]; all-trans-retinoic acid [PMID 16054129, 33167477]; antimycin A [PMID 33512557]; aristolochic acid A [PMID 33212167]; atrazine [PMID 22378314]; benzo[a]pyrene diol epoxide I [PMID 19150397]; bisphenol A [PMID 31675489, 37567409]; cylindrospermopsin [PMID 24921660]; decabromodiphenyl ether [PMID 31675489]; doxorubicin [PMID 29803840]; formaldehyde [PMID 20655997]; hydrogen peroxide [PMID 20044591]; ivermectin [PMID 32959892]; leflunomide [PMID 28988120]; menadione [PMID 20044591]; methotrexate [PMID 24449571].
POLR1C is affected by methylmercury chloride [PMID 28001369]; nickel atom [PMID 24768652, 25583101]; paracetamol [PMID 22230336]; perfluorooctane-1-sulfonic acid [PMID 24301089]; silicon dioxide [PMID 25895662]; tebufenpyrad [PMID 33512557]; temozolomide [PMID 31758290]; valproic acid [PMID 37505509].